Glycyrrhiza glabra extract
Mus musculus, Comparative Toxicogenomics Database, MeSH C000722286

Interactions in context:
- Glycyrrhiza glabra extract inhibits the reaction [Lipopolysaccharides results in increased expression of IL1B protein] (PMID 37115471)
- Glycyrrhiza glabra extract inhibits the reaction [Lipopolysaccharides results in increased secretion of IL1B protein] (PMID 37115471)
- Glycyrrhiza glabra extract inhibits the reaction [Lipopolysaccharides results in increased expression of IL6 protein] (PMID 37115471)
- Glycyrrhiza glabra extract inhibits the reaction [Lipopolysaccharides results in increased secretion of IL6 protein] (PMID 37115471)
- Glycyrrhiza glabra extract inhibits the reaction [Lipopolysaccharides results in increased expression of TNF protein] (PMID 37115471)
- Glycyrrhiza glabra extract inhibits the reaction [Lipopolysaccharides results in increased secretion of TNF protein] (PMID 37115471)

Effects on cell and tissue processes:
- Glycyrrhiza glabra extract inhibits the reaction [[Lipopolysaccharides results in increased nitric oxide metabolic process] which results in increased abundance of Nitric Oxide], in Microglia, Cell Line, Transformed (PMID 37115471)
- Glycyrrhiza glabra extract inhibits the reaction [Lipopolysaccharides promotes the reaction [Phenobarbital results in decreased righting reflex]] (PMID 37115471)
